Pectin degradation
KEGG module M00081
Class: Pathway modules > Carbohydrate metabolism > Other carbohydrate metabolism

## Reaction steps
1. Pectin => Pectate. Pectin + n H2O <=> n Methanol + Pectate (R02362, EC 3.1.1.11); catalysed by pectinesterase (K01051). Genes: Arabidopsis AT1G02810, PMEPCRA, AT1G11590, PME2, PPME1, PE11, AT2G45220, VGDH1, AT2G47550, AT3G05610, AT3G05620, AT3G06830, AT3G10720, PME3, AT3G27980, PME31, AT3G43270, AT3G47400, AT3G60730, PME38, AT4G02300, AT4G02320, ATPMEPCRB, AT4G03930, PME44, AT5G04970, AT5G07410, AT5G19730, AT5G27870, AT5G49180, AT5G51490, AT5G51500, QRT1, AT5G61680; E. coli ybhC.
2. Pectate => Digalacturonate. Pectate + H2O <=> Digalacturonate + Pectate (R02360, EC 3.2.1.15, 3.2.1.82); catalysed by polygalacturonase (K01184). Genes: budding yeast PGU1; Arabidopsis AT1G05650, AT1G05660, AT1G65570, PGAZAT, AT2G43860, AT2G43870, AT2G43880, AT2G43890, QRT2, AT3G15720, ADPG1, AT3G59850, AT4G32370, AT4G32375, AT4G32380, AT4G35670, AT5G14650, AT5G17200, AT5G27530, AT5G39910, AT5G44830, AT5G44840.
3. Digalacturonate => D-Galacturonate. Digalacturonate + H2O <=> 2 D-Galacturonate (R07413, EC 3.2.1.67); catalysed by galacturan 1,4-alpha-galacturonidase (K01213). Genes: Arabidopsis PGA4, AT3G07820, AT3G07830, AT3G07850, AT3G14040, AT4G18180, AT5G48140.

## Required orthologs, block by block
1. pectinesterase (K01051)
2. polygalacturonase (K01184)
3. galacturan 1,4-alpha-galacturonidase (K01213)

## Logical definition
K01051 K01184 K01213

## Pathways
- Pentose and glucuronate interconversions (map00040)
- Metabolic pathways (map01100)
